Lipoprotein biosynthesis (diacylglyceryl transfer) in Brucella suis biovar 1 (strain 1330)

Class: Protein modification

Member: Phosphatidylglycerol--prolipoprotein diacylglyceryl transferase, gene lgt (BR1528), UniProt Q8FZF5, EC 2.5.1.145
  L-cysteinyl-[prolipoprotein] + a 1,2-diacyl-sn-glycero-3-phospho-(1'-sn-glycerol) = an S-1,2-diacyl-sn-glyceryl-L-cysteinyl-[prolipoprotein] + sn-glycerol 1-phosphate + H(+) [RHEA:56712]
  Location: Cell inner membrane; Multi-pass membrane protein
  Function: Catalyzes the transfer of the diacylglyceryl group from phosphatidylglycerol to the sulfhydryl group of the N-terminal cysteine of a prolipoprotein, the first step in the formation of mature lipoproteins.
  Evidence for the pathway: by sequence model
